Relations of Homo sapiens UGGT1 in Comparative Toxicogenomics Database, through Pathway Commons
This database curates links between chemicals and genes. Its gene-to-gene pairs are inferred by rule, often only because both genes are linked to the same chemical, so the cited papers may not show a direct effect.

UGGT1 has its state changed by AQP7 [PMID 11972053, 32406909]; AQP9 [PMID 11972053, 19341753, 32406909]; AS3MT [PMID 28537708, 32406909]; CTSL [PMID 23968587, 32406909]; GSTO1 [PMID 16930657, 32406909]; PNP [PMID 12928150, 19248796, 32406909]; SLCO1B1 [PMID 16479312, 32406909].
UGGT1 is affected by 2-amino-14,16-dimethyloctadecan-3-ol [PMID 32044396]; Arsenic [PMID 25304211]; Bisphenol B [PMID 34186270]; N(alpha)-methyl-L-tryptophan [PMID 31054353]; Resveratrol [PMID 23557933]; all-trans-retinoic acid [PMID 23724009]; arecoline [PMID 17682004]; aristolochic acid A [PMID 33212167]; arsenite(3-) [PMID 32406909]; atrazine [PMID 22378314]; benzo[a]pyrene diol epoxide I [PMID 26238291]; beta-naphthoflavone [PMID 22258563]; bisphenol F [PMID 34186270]; cadmium atom [PMID 35301059]; cyclosporin A [PMID 20106945]; dinophysistoxin 1 [PMID 28939011]; doxorubicin [PMID 29803840]; geldanamycin [PMID 26705709]; ivermectin [PMID 32959892]; nickel atom [PMID 24768652, 25583101]; okadaic acid [PMID 28939011]; thimerosal [PMID 27188386]; valproic acid [PMID 23179753, 25979313, 27188386].
UGGT1 is in a complex with G3BP1.